Mst1r (macrophage stimulating 1 receptor (c-met-related tyrosine kinase))
Mus musculus, PhosphoSitePlus regulatory sites

Protein type: EC 2.7.10.1; KINASE; Kinase, protein; Membrane protein, integral; Protein kinase, TK; Protein kinase, tyrosine (receptor)
UniProt: Q62190

Modified sites with a known effect (5):
- Y1175 phosphorylation: QVACGMEyLAEQKFV | domain PK_Tyr_Ser-Thr | function: enzymatic activity, induced | protein binding: Src (effect not reported) | note: this site is responsible for constitutive activation of the MAP kinase pathway | PMID 16103119
- Y1265 phosphorylation: LTRGAPPyPHIDPFD | domain PK_Tyr_Ser-Thr | function: enzymatic activity, induced | protein binding: Src (effect not reported) | note: this site is responsible for constitutive activation of the MAP kinase pathway | PMID 16103119
- Y1294 phosphorylation: EYCPDSLyHVMLRCW | domain PK_Tyr_Ser-Thr | function: enzymatic activity, induced | protein binding: Src (effect not reported) | note: this site is responsible for constitutive activation of the MAP kinase pathway | PMID 16103119
- Y1330 phosphorylation: ASLLGDHyVQLTAAY | function: enzymatic activity, induced | process: apoptosis, induced; cell growth, altered | protein binding: GRB2 (induced); PLCG1 (induced); SHC1 (induced); PIK3CA (induced) | PMID 16103119; 8918464
- Y1337 phosphorylation: YVQLTAAyVNVGPRA | function: enzymatic activity, induced | process: apoptosis, induced; cell growth, altered | protein binding: GRB2 (induced); PLCG1 (induced); SHC1 (induced); PIK3CA (induced) | PMID 16103119; 8918464
